Organism: Pseudomonas aeruginosa PAO1
Location: Cytoplasmic
Specific function: N-acetyltransferase activity

Gene Ontology:
Function: N-acetyltransferase activity

Protein: Uncharacterized protein hypothetical protein (PA3248)